MNXR178371: RXN0-1683.ce.maizeexp.6-KESTOSE_6-KESTOSE

Reaction: 6-kestotriose [side 1] = 6-kestotriose [side 2]
Mass and charge balanced. Transport between compartments.
Compounds:
- 6-kestotriose (MNXM733775; chebi:64833), C18H32O16, charge 0, SMILES OC[C@H]1O[C@@](CO)(OC[C@H]2O[C@@](CO)(O[C@H]3O[C@H](CO)[C@@H](O)[C@H](O)[C@H]3O)[C@@H](O)[C@@H]2O)[C@@H](O)[C@@H]1O

The same reaction in each source database:
- ModelSEED rxn28567 (RXN0-1683.ce.maizeexp.6-KESTOSE_6-KESTOSE): Levan n [outside] = Levan n [inside]
